SynGO synapse annotation of Rpl13a
GO-CAM causal activity model. Organism: Mus musculus.
Rationale: 14/5/2018 Pim rule: NAS_CPLX_1 rationale: Polyribosomes are present in dendritic spines (PMID:12165474, electron microscopy). RL13A is a generally accepted constituent of the ribosome. No functions of RL13A are known independent from the ribosomal complex. Inference to term 'ribosome (GO:0005840)' part_of 'postsynapse (GO:0098794)' is trivial. C_ref CC: PMID:12165474 (dendritic spine head) P_inf CC: SynGO ID #3140 P_inf CC additional: - Biesemann et al.(2014), PMID:24413018, TableS1, prep:synapse - Bayes et al.(2012), PMID:23071613, TableS1, prep:psd - Takamori et al.(2006), PMID:17110340, TableS1, prep:sv - Collins et al.(2006), PMID:16635246, consensus, prep:psd - Distler et al.(2014), PMID:25211037, Table S1, prep:synapse - Pocklington et al.(2006), PMID:16738568, Table S1, prep:masc-complex Complex membership: RL13A protein is a fixed member of the 60S ribosomal subunit complex. - Shown in crystal structure (PMID:28138070, see Fig.1, name: ul13) - GO annotations to 'structural constituent of ribosome' (ISO and IEA). Experimental description: "In-depth protein profiling of the postsynaptic density from mouse hippocampus using data-independent acquisition proteomics."
Gene products: Rpl13a

Annotated activities:
1. activity of Rpl13a [PMID 25211037]
   occurs in: ribosome (part of postsynapse) [PMID 25211037]